Ligand: DEFB103A
Organism: Homo sapiens
Protein name: Beta-defensin 103

Receptors in cell-cell communication lists:
- CCR6 (C-C chemokine receptor type 6): listed by CellTalkDB, ConnectomeDB2025, ICELLNET v2, LIANA consensus, LRdb, Ramilowski 2015, connectomeDB2020, iTALK; Chemokine; secreted ligand; literature supported; PMID 20483750, 23390582, 11714836
- CCR2 (C-C chemokine receptor type 2): listed by CellTalkDB, ConnectomeDB2025, ICELLNET v2, LIANA consensus, LRdb; Chemokine; PMID 20483750, 23390582
- CXCR4 (C-X-C chemokine receptor type 4): listed by ConnectomeDB2025; PMID 23659571